Mpzl2 (MGI:MGI:1289160)
Organism: Mus musculus
Type: Gene Ontology causal activity model

Annotated activities:
- Mpzl2 acts causally upstream of or within T cell differentiation in thymus [mutant phenotype: PMID 19851463]
- Mpzl2 acts causally upstream of or within cell-cell adhesion [direct assay: PMID 9585423]
- Mpzl2 has no recorded molecular function [no data found: GO_REF:0000015]
Other statements:
- Mpzl2 (located in plasma membrane (part of thymocyte; part of thymus)) [direct assay: PMID 9585423]